Relations of Homo sapiens CYP51A1 in KEGG, through Pathway Commons
The pairs below are inferred automatically from reactions and complexes. Any citations are for those, not for the pair itself.

CYP51A1 catalyses a step that follows the step catalysed by ASPA.